Pathway figure: Drug discovery strategies targeting mu opioid receptors
Paper: Current strategies toward safer mu opioid receptor drugs for pain management. Aliza T. Ehrlich, et al. Expert Opin Ther Targets. ;23(4):315-326. PMC6497449, F1
Possible Homo sapiens genes, matched automatically to the figure's text: GRK3, GRK4, GRK6, GRK1, GRK7, GRK2, GRK5, MAPK3, MAPK1

Caption: This scheme demonstrates current drug design strategies aimed at improving the safety of painkilling drugs by modulating mu opioid receptor (MOR) activity. The approaches discussed here include biased agonists, peripherally limited opioids, bivalent ligands acting at heteromers, allosteric modulators, and various approaches modulating opioid peptides. Colored arrows indicate potential drug induced signaling and physiological response(s) for each drug strategy. Physiological responses associated with signaling pathways are indicated below in matching colors including G protein mediated analgesia and β-arrestin signaling associated to constipation and respiratory depression however the pathway(s) rewarding properties of opioids remain unassociated to either pathway. Abbreviations: plasma membrane (PM), extracellular regulated kinase ½ (ERKs) and G protein-coupled receptor kinases (GRKs), orthosteric site (1), allosteric site (2). References are from the text.
